Prostate cancer pathway enriched in KEGG
Biomarker microRNAs for prostate cancer metastasis: screened with a network vulnerability analysis model. Yuxin Lin, et al. J Transl Med. 2018;16:134. PMC5963164, F7

The prostate cancer pathway enriched in KEGG. Objects with pentagrams are acting locus by mapped genes. KEGG Kyoto Encyclopedia of Genes and Genomes

Candidate Homo sapiens genes, from OCR of the figure and alias matching: AR, PTEN, CDK2, BAD, MDM2, BCL2, MTOR, GSTP1, FRK
